# Ethynyl estradiol
KEGG compound C07534
Also called: 17alpha-Ethinyl estradiol; Ethinyl estradiol; Ethinylestradiol

[Properties]
* Formula: C20H24O2
* Exact mass: 296.1776
* Mol weight: 296.40

[Classification]
* Lipids > ST  Sterol lipids > ST02 Steroids > ST0201 C18 steroids (estrogens) and derivatives

[Comment]
* Same as: D00554

[Cross-references]
* CAS: 57-63-6
* PubChem: 9737
* LIPIDMAPS: LMST02010036
* PDB-CCD: 3WF[PDBj]
* NIKKAJI: J2.803G
